Pathway: L-valine biosynthesis
Organism: Chloroflexus aurantiacus (strain ATCC 29366 / DSM 635 / J-10-fl)

Class: Amino-acid biosynthesis

Sub-pathway: L-valine from pyruvate
Step 2 of 4: Ketol-acid reductoisomerase (NADP(+)), gene ilvC (Caur_0165), UniProt A9WC26, EC 1.1.1.86
  (2R)-2,3-dihydroxy-3-methylbutanoate + NADP(+) = (2S)-2-acetolactate + NADPH + H(+) [RHEA:22068]
  (2R,3R)-2,3-dihydroxy-3-methylpentanoate + NADP(+) = (S)-2-ethyl-2-hydroxy-3-oxobutanoate + NADPH + H(+) [RHEA:13493]
  Cofactors: Mg(2+)
  Function: Involved in the biosynthesis of branched-chain amino acids (BCAA). Catalyzes an alkyl-migration followed by a ketol-acid reduction of (S)-2-acetolactate (S2AL) to yield (R)-2,3-dihydroxy-isovalerate. In the isomerase reaction, S2AL is rearranged via a Mg-dependent methyl migration to produce 3-hydroxy-3-methyl-2-ketobutyrate (HMKB). In the reductase reaction, this 2-ketoacid undergoes a metal-dependent reduction by NADPH to yield (R)-2,3-dihydroxy-isovalerate.
  Evidence for the pathway: by sequence model
Step 3 of 4: Dihydroxy-acid dehydratase, gene ilvD (Caur_2851), UniProt A9WF68, EC 4.2.1.9
  (2R)-2,3-dihydroxy-3-methylbutanoate => 3-methyl-2-oxobutanoate + H2O [RHEA:24809]
  (2R,3R)-2,3-dihydroxy-3-methylpentanoate => (S)-3-methyl-2-oxopentanoate + H2O [RHEA:27694]
  Cofactors: [2Fe-2S] cluster, Mg(2+)
  Evidence for the pathway: by sequence model
